Organism: Homo sapiens

Regulation collected from pathway and interaction resources:
1. AR (Androgen receptor) regulates transcription of [this gene product] [HTRIdb; PMID 20610535]

Intercellular roles and location: intracellular, transmembrane

Target: DNAH3
Identifier: Q8TD57
Protein name: Dynein axonemal heavy chain 3